2-hydroxyliquiritigenin (cpd32484) in ModelSEED biochemistry

formula C15H12O5, charge 0, mass 272.257; SMILES O=C1CC(O)(c2ccc(O)cc2)Oc2cc(O)ccc21; InChIKey FONFCQIMWXVKJQ-UHFFFAOYSA-N

MetaCyc CPD-21293

Formed in:
- O2 + Liquiritigenin + Reduced flavin <=> H2O + H+ + Flavin + 2-hydroxyliquiritigenin (rxn40910)
Consumed in:
- 2-hydroxyliquiritigenin => H+ + Licodione (rxn46724)